nicotine degradation V

Organism: Homo sapiens
Source: HumanCyc (gene list; steps from MetaCyc)

Identifier: PWY66-221
Pathway class: Nicotine Degradation
Linked pathways: (S)-nicotine -> nicotine degradation IV
Expected taxonomic range: Mammalia

Reactions in order:
1. (S)-nicotine + NADPH => nicotine-Δ1'5'-iminium ion + NADP+ (EC 1.14.14.1; RXN66-61)
   enzyme: nicotine,NADPH:oxygen oxidoreductase, encoded by CYP2A6; inhibited by coumarin; located in endoplasmic reticulum membrane
2. nicotine-Δ1'5'-iminium ion + dioxygen + H2O => cotinine + hydrogen peroxide (EC 1.2.3.1; RXN66-62)
   enzyme: nicotine imine oxidase, encoded by AOX1; inhibited by raloxifene (uncompetitive)
3. cotinine + NADPH + dioxygen => N'-hydroxymethyl-norcotinine + NADP+ + H2O (EC 1.14.14.1; RXN66-169)
   enzyme: cotinine hydroxylase, encoded by CYP2A6; located in endoplasmic reticulum membrane
4. N'-hydroxymethyl-norcotinine + NADPH + dioxygen => norcotinine + NADP+ + H2O (EC 1.14.14.1; RXN66-170)
5. norcotinine => 4-oxo-4-(3-pyridyl)-butanamide (RXN66-104)
6. 4-oxo-4-(3-pyridyl)-butanamide => 4-oxo-4-(3-pyridyl)-butanoate (RXN66-105)
7. cotinine + NADPH + dioxygen => 5'-hydroxycotinine + NADP+ + H2O (EC 1.14.14.1; RXN66-163)
   enzyme: 5'-hydroxycotinine synthetase, encoded by CYP2A6; located in endoplasmic reticulum membrane
   follows step 2
8. 5'-hydroxycotinine => 4-oxo-4-(3-pyridyl)-N-methylbutanamide (RXN66-164)
9. 4-oxo-4-(3-pyridyl)-N-methylbutanamide => 4-oxo-4-(3-pyridyl)-butanoate (RXN66-165)
10. 4-oxo-4-(3-pyridyl)-butanoate => 4-hydroxy-4-(3-pyridyl)-butanoate (EC 1.1; RXN66-141)
   follows step 6
11. 4-hydroxy-4-(3-pyridyl)-butanoate => 4-(3-pyridyl)-3-butenoate (RXN66-142)
12. 4-(3-pyridyl)-3-butenoate => 4-(3-pyridyl)-butanoate (EC 1.1; RXN66-144)
13. 4-(3-pyridyl)-butanoate => 3-pyridylacetate (RXN66-145)
14. cotinine + NADPH + dioxygen => trans-3'-hydroxycotinine + NADP+ + H2O (EC 1.14.14.1; RXN66-161)
   enzyme: cotinine,NADPH:oxygen oxidoreductase, encoded by CYP2A6; inhibited by coumarin; located in endoplasmic reticulum membrane
   follows step 2
15. trans-3'-hydroxycotinine + UDP-α-D-glucuronate => trans-3-hydroxycotinine-glucuronide + UDP (EC 2.4.1.17; RXN66-162)
16. cotinine + UDP-α-D-glucuronate => cotinine-glucuronide + UDP (EC 2.4.1.17; RXN66-168)
   enzyme: cotinine glucuronosyltransferase, encoded by UGT1A4; cofactors: UDP-α-D-glucuronate
   follows step 2
17. cotinine => cotinine methonium ion (RXN66-167)
   follows step 2
18. cotinine => cotinine N-oxide (RXN66-166)
   follows step 2

Genes (7): CYP2A6, AOX1, UGT1A4, CYP2S1, CYP2U1, CYP4X1, UGT2B11
